Relations between molecules in a Homo sapiens pathway from Biofactoid.
These relations were computed from reaction records, so a cited paper may support only one of the underlying steps.

Found in complexes with one another: MCM8, MCM9 [PMID 14681455, 26300262, 30743181].

Genes (2): MCM8, MCM9

Pathway: Structural and mechanistic insights into the MCM8/9 helicase complex.